# rno-miR-383-3p

Organism: Rattus norvegicus
Source: miRTarBase
Content: experimentally tested microRNA to target interactions; genes are those of the organism named

Repressed targets with strong evidence (2):
- Atf4 (activating transcription factor 4): Flow cytometry, Immunohistochemistry (IHC), Luciferase reporter assay, qRT-PCR, Western blotting; PMID 33594583
- Nlrp3 (NLR family, pyrin domain containing 3): Luciferase reporter assay, Western blotting, Immunohistochemistry (IHC), Immunofluorescence, qRT-PCR, ELISA; PMID 33219747
